prostate and testis expressed protein
KEGG ortholog K25370
Symbol: PATE

## Pathways
  Neuroactive ligand-receptor interaction (map04080)

## Genes in model organisms
  Homo sapiens (human): PATE3, PATE1, PATE2, PATE4
  Mus musculus (house mouse): Pate10, Pate3, Pate7, Pate1, Gm3867, Pate2, Pate4, Pate6, Pate5, Pate13
